Pathway: biotin biosynthesis
Organism: Kocuria rhizophila (strain ATCC 9341 / DSM 348 / NBRC 103217 / DC2201)

Class: Cofactor biosynthesis

Sub-pathway: biotin from 7,8-diaminononanoate
Step 2 of 2: Biotin synthase, gene bioB (KRH_02440), UniProt B2GLQ7, EC 2.8.1.6
  (4R,5S)-dethiobiotin + (sulfur carrier)-SH + 2 reduced [2Fe-2S]-[ferredoxin] + 2 S-adenosyl-L-methionine = (sulfur carrier)-H + biotin + 2 5'-deoxyadenosine + 2 L-methionine + 2 oxidized [2Fe-2S]-[ferredoxin] [RHEA:22060]
  Cofactors: [4Fe-4S] cluster, [2Fe-2S] cluster
  Evidence for the pathway: by sequence model
